ICL repair
Cellular response to DNA interstrand crosslinks: the Fanconi anemia pathway. David Lopez-Martinez, et al. Cell Mol Life Sci. 2016;73:3097-3114. PMC4951507, F4

Schematic of ICL repair. 1 UHRF1 is recruited to ICLs through its SRA domain shortly after ICLs are formed in the cell. 2 Single replication fork arrives at the ICL. 3 FANCM/MHF complex mediates the traverse of the replication machinery through the ICL, which allows the replication fork to proceed, and leaves the ICL for later repair. 4, 5 Alternatively, BRCA1 (FANCS) facilitates the unloading of the CMG helicase complex when the second replication fork arrives at the ICL. 6 The replicative polymerase proceeds to the −1 position of the ICL, which leaves an X-shaped structure similar to the traverse mechanism. 7 ATR phosphorylates FANCD2/FANCI complex at multiple sites and FA core complex monoubiquitinates FANCD2/FANCI complex at K561 and K523, respectively. 8 FANCD2/FANCI is recruited to the ICL at the replication fork. 9, 10 Ubiquitinated FANCD2/FANCI complex recruits SLX4/XPF to ICL to unhook the ICL. 11 CtIP and the MRN complex resect the double-strand break ends generated by the incision in the previous step, and BRCA2 facilitates Rad51 filament formation on the ssDNA generated by the resection. 12 Polζ polymerizes new strand of DNA through the unhooked ICL. 13 Rad51 facilitates the strand invasion, which allows extension of the other strand. 14 SLX4 and nucleases resolve the double Holliday junction. 15 NER repair proteins remove the damaged nucleotide

Candidate Homo sapiens genes, from OCR of the figure and alias matching: UHRF1, FANCD2, FANCI, SLX4, FANCM, BRCA2, RAD51, BRCA1, ATR, MUS81
Candidate Mus musculus genes, from OCR of the figure and alias matching: Uhrf1, Fancd2, Fanci, Slx4, Fancm, Brca2, Rad51, Brca1, Atr, fa, Mus81
